Asbestos, Serpentine
Chlorocebus aethiops, Comparative Toxicogenomics Database, MeSH D017632

Effects on cell and tissue processes:
- Asbestos, Serpentine results in increased DNA import into cell involved in transformation, in COS Cells (PMID 2845418)
